MNXR194690: reaction in the MetaNetX namespace

Reaction: 3 reduced [NADPH--hemoprotein reductase] (MNXM1090405) + soppiline B (MNXM1128780) + 3 O2 (MNXM735438) = 3 oxidized [NADPH--hemoprotein reductase] (MNXM1090406) + soppiline C (MNXM1128781) + 4 H2O (WATER)
Not balanced or not checked.
Compounds:
- reduced [NADPH--hemoprotein reductase] (MNXM1090405; rheaG:11964)
- soppiline B (MNXM1128780; chebi:167549), C24H34O2, charge 0, SMILES C/C=C(\C)CCCCCCC/C=C\C=C\C=C/CC1=CC(O)=CC(O)=C1
- O2 (MNXM735438; chebi:15379), O2, charge 0, SMILES O=O
- oxidized [NADPH--hemoprotein reductase] (MNXM1090406; rheaG:11965)
- soppiline C (MNXM1128781; chebi:167551), C24H31O4, charge -1, SMILES C/C=C(/CCCCCCC/C=C\C=C\C=C/CC1=CC(O)=CC(O)=C1)C(=O)[O-]
- H2O (WATER; mnx:WATER), H2O, charge 0, SMILES [H]O[H]

The same reaction in each source database:
- Rhea 66944: soppiline B + 3 reduced [NADPH--hemoprotein reductase] + 3 O2 = soppiline C + 3 oxidized [NADPH--hemoprotein reductase] + 4 H2O + 4 H(+)
